Reaction: 1,2-Diacyl-sn-glycerol(16:1(9Z)/14:0) + Phosphatidylethanolamine(18:2(9Z,12Z)/16:1(9Z)) = 1-18:2(9Z,12Z)-2-lysophosphatidylethanolamine + Triacylglycerol (16:1(9Z)/14:0/16:1(9Z))
Not balanced or not checked.
Compounds:
- 1,2-Diacyl-sn-glycerol(16:1(9Z)/14:0) (MNXM1091519; biggM:12dgr1619Z140)
- Phosphatidylethanolamine(18:2(9Z,12Z)/16:1(9Z)) (MNXM1093890; biggM:pe182n61619Z)
- 1-18:2(9Z,12Z)-2-lysophosphatidylethanolamine (MNXM1091656; biggM:1agpe182)
- Triacylglycerol (16:1(9Z)/14:0/16:1(9Z)) (MNXM1094187; biggM:tag1619Z1401619Z)

The same reaction in each source database:
- BiGG: 1-18:2(9Z,12Z)-2-lysophosphatidylethanolamine + Triacylglycerol (16:1(9Z)/14:0/16:1(9Z)) = 1,2-Diacyl-sn-glycerol(16:1(9Z)/14:0) + Phosphatidylethanolamine(18:2(9Z,12Z)/16:1(9Z))

Names: Phospholipid: diacylglycerol acyltransferase (16:1(9Z)/14:0/16:1(9Z))

Source identifiers: BiGG PLDAGAT_HDE_MYRS_HDE_PE_16_c
MetaNetX MNXR161434
